Relations of Homo sapiens FAM217B in Comparative Toxicogenomics Database, through Pathway Commons

FAM217B is affected by N(alpha)-methyl-L-tryptophan [PMID 31054353]; Polystyrenes [PMID 25102311]; Resveratrol [PMID 23557933]; S-(1,2-dichlorovinyl)-L-cysteine [PMID 35811015]; all-trans-retinoic acid [PMID 33167477]; antimycin A [PMID 33770205]; aristolochic acid A [PMID 33212167]; avobenzone [PMID 31016361]; benzo[a]pyrene diol epoxide I [PMID 26238291]; butanal [PMID 26079696]; cadmium dichloride [PMID 33770205]; cannabidiol [PMID 33244087]; cisplatin [PMID 27392435]; copper(II) sulfate [PMID 19549813]; crotonaldehyde [PMID 20471460]; cyclosporin A [PMID 25562108]; formaldehyde [PMID 20655997]; iron dichloride [PMID 35984750]; isobutanol [PMID 29432896]; leflunomide [PMID 28988120]; lipopolysaccharide [PMID 35811015]; menadione [PMID 20044591]; methyl methanesulfonate [PMID 23649840]; pentanal [PMID 26079696]; titanium dioxide [PMID 34973136].
FAM217B is affected by valproic acid [PMID 23179753, 24935251, 25979313, 29154799].